Pathway figure: Outcomes before and after the Implementation of a Critical Pathway for Patients with Acute Aortic Disease
Paper: Outcomes before and after the Implementation of a Critical Pathway for Patients with Acute Aortic Disease. Kyu Chul Shin, et al. Yonsei Med J. 2016 May 1;57(3):626-634. PMC4800351, F2

Caption: . Performance of critical pathway. ED, emergency department; ICU, intensive care unit.
